EC 1.14.14.91: trans-cinnamate 4-monooxygenase (BRENDA) (part 2 of 3)
Reaction: trans-cinnamate + [reduced NADPH-hemoprotein reductase] + O2 = 4-hydroxycinnamate + [oxidized NADPH-hemoprotein reductase] + H2O

Protein in Plagiochasma appendiculatum: A0A1Z2R7G8 [Liu 2017]
Natural substrates and products in Plagiochasma appendiculatum: trans-cinnamate + [reduced NADPH-hemoprotein reductase] + O2 -> 4-hydroxycinnamate + [oxidized NADPH-hemoprotein reductase] + H2O (the enzyme catalyzes the second step in phenylpropanoid synthesis, a pathway responsible for the synthesis of a wide variety of secondary metabolites) [Liu 2017]
Substrates and products in Plagiochasma appendiculatum: 3-hydroxycinnamate + [reduced NADPH-hemoprotein reductase] + O2 -> caffeate + [oxidized NADPH-hemoprotein reductase] + H2O [Liu 2017]; no activity with p-coumaric acid, 2-hydroxycinnamic acid or benzoic acid [Liu 2017]; trans-cinnamate + [reduced NADPH-hemoprotein reductase] + O2 -> 4-hydroxycinnamate + [oxidized NADPH-hemoprotein reductase] + H2O [Liu 2017]
Cofactors in Plagiochasma appendiculatum: cytochrome P450 (a heme-thiolate protein (P-450)) [Liu 2017]
KM in Plagiochasma appendiculatum: 0.001747 mM for trans-cinnamate (30°C, pH 7.5) [Liu 2017]; 0.01191 mM for 3-hydroxycinnamate (30°C, pH 7.5) [Liu 2017]
Function in Plagiochasma appendiculatum: metabolism (the enzyme catalyzes the second step in phenylpropanoid synthesis, a pathway responsible for the synthesis of a wide variety of secondary metabolites) [Liu 2017]
Expression in Plagiochasma appendiculatum: up-regulated (the expression level of is enhanced after treatment with abiotic stress inducers, UV irradiation or salicylic acid in the thallus of Plagiochasma appendiculatum) [Liu 2017]
Source tissue in Plagiochasma appendiculatum: thallus [Liu 2017]
Molecular weight in Plagiochasma appendiculatum: 61050 Da (calculated from sequence) [Liu 2017]
pI in Plagiochasma appendiculatum: 8.61 (calculated from sequence) [Liu 2017]
Cloning in Plagiochasma appendiculatum: expression vector and yeast strain WAT11 [Liu 2017]
Names used in Plagiochasma appendiculatum: PaC4H [Liu 2017]

Protein in Angelica gigas: C4H (F4YRL2) [Park 2010, Park 2012]
Natural substrates and products in Angelica gigas: trans-cinnamate + [reduced NADPH-hemoprotein reductase] + O2 -> 4-coumaric acid + [oxidized NADPH-hemoprotein reductase] + H2O [Park 2010]
Function in Angelica gigas: metabolism (cinnamate 4-hydroxylase is an important enzyme in the phenylpropanoid pathway and also in the accumulation of decursin and decursinol angelate, which are major secondary metabolites in Angelica gigas) [Park 2010]; physiological function (C4H controls the carbon flux for many phytoalexins that are synthesized when plants are challenged by pathogens) [Park 2010]; physiological function (hairy roots overexpressing the enzyme produce increased amounts of decursinol angelate) [Park 2012]
Expression in Angelica gigas: up-regulated (methyl jasmonate induces the enzyme highest at 0.3 mM after 12 h treatment) [Park 2010]
Source tissue in Angelica gigas: cell suspension culture [Park 2010]; fine root (highest expression level) [Park 2010]
Variants in Angelica gigas: up (the enzyme is induced by pathogens, quantitative real-time PCR expression analysis after elicitor treatment, overview) [Park 2010]
Cloning in Angelica gigas: gene C4H, DNA and amino acid sequence determination and analysis, expression analysis by quantitative real-time PCR after elicitor treatment [Park 2010]; expression in hairy roots using Agrobacterium rhizogenes-mediated transformation system [Park 2012]
Names used in Angelica gigas: C4H [Park 2010]; cinnamate 4-hydroxylase [Park 2010]; C4H is a member of the CYP73 family of cytochrome P450 monooxygenases [Park 2010]

Protein in Allium sativum: C4H (E3T9X1) [Tuan 2010]
Natural substrates and products in Allium sativum: trans-cinnamate + [reduced NADPH-hemoprotein reductase] + O2 -> 4-coumaric acid + [oxidized NADPH-hemoprotein reductase] + H2O [Tuan 2010]
Function in Allium sativum: metabolism (the enzyme is involved in the phenylpropanoid biosynthesis pathway) [Tuan 2010]
Source tissue in Allium sativum: bulb [Tuan 2010]; bulbil (relatively low expression level compared to roots) [Tuan 2010]; leaf [Tuan 2010]; root (highest expression level) [Tuan 2010]; scape [Tuan 2010]
Cloning in Allium sativum: quantitative real-time PCR expression analysis, sequence comparison and phylogenic tree [Tuan 2010]
Names used in Allium sativum: C4H [Tuan 2010]; cinnamate 4-hydroxylase [Tuan 2010]; CYP73 [Tuan 2010]; the enzyme is a member of the cytochrome P450 superfamily [Tuan 2010]

Protein in Lycoris radiata: A0A2Z4I2V7 [Li 2018]
Natural substrates and products in Lycoris radiata: trans-cinnamate + [reduced NADPH-hemoprotein reductase] + O2 -> 4-hydroxycinnamate + [oxidized NADPH-hemoprotein reductase] + H2O (the enzyme is involved in the biosynthesis of galanthamine) [Li 2018]
Substrates and products in Lycoris radiata: trans-cinnamate + [reduced NADPH-hemoprotein reductase] + O2 -> 4-hydroxycinnamate + [oxidized NADPH-hemoprotein reductase] + H2O [Li 2018]
Metals and ions in Lycoris radiata: Ca2+ [Li 2018]
Function in Lycoris radiata: metabolism (the enzyme is involved in the biosynthesis of galanthamine, a Amaryllidaceae alkaloid, that is a clinically used drug for the treatment of Alzheimer's disease) [Li 2018]
Source tissue in Lycoris radiata: bulb (intermediate transcript level) [Li 2018]; flower (high transcript level, the transcriptional levels of LrPAL3 is positively associated with the galanthamine contents within the leaves and flowers, which suggested that the expression and function is coregulated and involved in the biosynthesis of galanthamine) [Li 2018]; leaf (intermediate transcript level. The transcriptional levels of LrPAL3 is positively associated with the galanthamine contents within the leaves and flowers, which suggested that the expression and function is coregulated and involved in the biosynthesis of galanthamine) [Li 2018]; root (low transcript level) [Li 2018]
Cloning in Lycoris radiata: overexpression in Escherichia coli [Li 2018]
Names used in Lycoris radiata: C4H [Li 2018]; cinnamic acid 4-hydroxylase [Li 2018]; LrC4H [Li 2018]

Protein in Ruta graveolens: CYP73A2 (Q9AR74) [Gravot 2004]
Substrates and products in Ruta graveolens: trans-cinnamate + [reduced NADPH-hemoprotein reductase] + O2 -> 4-hydroxycinnamate + [oxidized NADPH-hemoprotein reductase] + H2O [Gravot 2004]
Inhibitors (-) in Ruta graveolens: 8-methoxypsoralen [Gravot 2004]; psoralen (irreversibly bound to the apoprotein. Inactivation is dependent on the presence of NADPH, time of pre-incubation, and inhibitor concentration) [Gravot 2004]
Ki in Ruta graveolens: 0.0077 mM for psoralen (pH 7.4) [Gravot 2004]; 0.0326 mM for 8-methoxypsoralen (pH 7.4) [Gravot 2004]
KM in Ruta graveolens: 1 mM for trans-cinnamate (pH 7.4) [Gravot 2004]
kcat in Ruta graveolens: 161.8 s-1 for trans-cinnamate (pH 7.4) [Gravot 2004]
Source tissue in Ruta graveolens: leaf [Gravot 2004]
Cloning in Ruta graveolens: expression in Saccharomyces cerevisiae [Gravot 2004]
Names used in Ruta graveolens: cinnamic acid 4-hydroxylase [Gravot 2004]; CYP73A32 [Gravot 2004]

Protein in Petroselinum sp.: Petroselinum hortense [Bueche 1973]; studied in [Pfaendler 1977]; Petroselinum crispum [Koopmann 1999]
Natural substrates and products in Petroselinum sp.: trans-cinnamate + [reduced NADPH-hemoprotein reductase] + O2 -> 4-hydroxycinnamate + [oxidized NADPH-hemoprotein reductase] + H2O (enzyme catalyzes an important step in the biosynthesis of flavonoids, lignin and other plant phenolics) [Pfaendler 1977]
Substrates and products in Petroselinum sp.: trans-cinnamate + [reduced NADPH-hemoprotein reductase] + O2 -> 4-hydroxycinnamate + [oxidized NADPH-hemoprotein reductase] + H2O [Bueche 1973, Pfaendler 1977, Koopmann 1999]
Activators (+) in Petroselinum sp.: Lipid (lipid component required) [Bueche 1973]
Inhibitors (-) in Petroselinum sp.: cis-cinnamate (competitive) [Pfaendler 1977]
Ki in Petroselinum sp.: 0.34 mM for cis-cinnamate [Pfaendler 1977]
Localisation in Petroselinum sp.: microsome [Bueche 1973, Koopmann 1999]
Source tissue in Petroselinum sp.: cell suspension culture [Pfaendler 1977]
Cloning in Petroselinum sp.: expression in Saccharomyces cerevisiae [Koopmann 1999]

Protein in Phaseolus vulgaris: studied in [Nedelkina 1999, Blee 2001]; L. cv. immuna [Rodgers 1993]
Natural substrates and products in Phaseolus vulgaris: trans-cinnamate + [reduced NADPH-hemoprotein reductase] + O2 -> 4-hydroxycinnamate + [oxidized NADPH-hemoprotein reductase] + H2O (second enzyme of the phenylpropanoid pathway) [Blee 2001]
Substrates and products in Phaseolus vulgaris: trans-cinnamate + [reduced NADPH-hemoprotein reductase] + O2 -> 4-hydroxycinnamate + [oxidized NADPH-hemoprotein reductase] + H2O [Nedelkina 1999, Rodgers 1993, Blee 2001]
Cofactors in Phaseolus vulgaris: cytochrome P450 [Rodgers 1993]
Localisation in Phaseolus vulgaris: microsome (membrane) [Rodgers 1993]
Source tissue in Phaseolus vulgaris: cell suspension culture [Rodgers 1993]
Subunits in Phaseolus vulgaris: x * 57000, SDS-PAGE [Rodgers 1993]
Molecular weight in Phaseolus vulgaris: 57000 Da (x * 57000, SDS-PAGE) [Rodgers 1993]
Cloning in Phaseolus vulgaris: successful expression requires removal of the intron, yeast does not process the intron at all [Nedelkina 1999]; transformation of Nicotiana tabacum with a truncated enzyme from Phaseolus vulgaris [Blee 2001]

Protein in Petroselinum crispum: CYP73A10 (Q43033) [Gravot 2004]
Natural substrates and products in Petroselinum crispum: trans-cinnamate + [reduced NADPH-hemoprotein reductase] + O2 -> 4-hydroxycinnamate + [oxidized NADPH-hemoprotein reductase] + H2O (key step in biosynthesis of phenylpropanoic compounds) [Gravot 2004]
Substrates and products in Petroselinum crispum: trans-cinnamate + [reduced NADPH-hemoprotein reductase] + O2 -> 4-hydroxycinnamate + [oxidized NADPH-hemoprotein reductase] + H2O [Gravot 2004]
Inhibitors (-) in Petroselinum crispum: 8-methoxypsoralen [Gravot 2004]; psoralen [Gravot 2004]
Ki in Petroselinum crispum: 0.00812 mM for psoralen (pH 7.4) [Gravot 2004]; 0.0142 mM for 8-methoxypsoralen (pH 7.4) [Gravot 2004]
Source tissue in Petroselinum crispum: leaf [Gravot 2004]
Cloning in Petroselinum crispum: expression in Saccharomyces cerevisiae [Gravot 2004]
Names used in Petroselinum crispum: cinnamic acid 4-hydroxylase [Gravot 2004]; CYP73A10 [Gravot 2004]

Protein in Scutellaria baicalensis: C4H (E2F4D8) (gene SbC4H) [Xu 2010]; C4H (E2F4D8) [Park 2015]
Function in Scutellaria baicalensis: metabolism (key enzymes in the phenylpropanoid pathway for the synthesis of flavones) [Park 2015]
Localisation in Scutellaria baicalensis: endoplasmic reticulum [Park 2015]
Source tissue in Scutellaria baicalensis: callus [Xu 2010]; cell suspension culture [Xu 2010]
Cloning in Scutellaria baicalensis: gene SbC4H, DNA and amino acid sequence determination and analysis, quantitative transcription analysis by RT-PCR, sequence comparisons and phylogenetic tree [Xu 2010]
Names used in Scutellaria baicalensis: C4H [Xu 2010]; cinnamate 4-hydroxylase [Xu 2010]; cinnamate 4-hydroxlase [Park 2015]; SbC4H [Park 2015]

Protein in Pisum sativum: studied in [Russell 1967, Beneviste 1978]
Natural substrates and products in Pisum sativum: trans-cinnamate + [reduced NADPH-hemoprotein reductase] + O2 -> 4-hydroxycinnamate + [oxidized NADPH-hemoprotein reductase] + H2O (enzyme is stimulated by light) [Beneviste 1978]
Substrates and products in Pisum sativum: trans-cinnamate + [reduced NADPH-hemoprotein reductase] + O2 -> 4-hydroxycinnamate + [oxidized NADPH-hemoprotein reductase] + H2O (tetrahydrofolate required for reaction) [Russell 1967]; trans-cinnamate + [reduced NADPH-hemoprotein reductase] + O2 -> 4-hydroxycinnamate + [oxidized NADPH-hemoprotein reductase] + H2O [Beneviste 1978]
Localisation in Pisum sativum: microsome (more than 95% of the activity) [Russell 1967]; mitochondrion (less than 5% of the activity) [Russell 1967]; microsome [Beneviste 1978]
Source tissue in Pisum sativum: seedling [Russell 1967, Beneviste 1978]
pH optimum in Pisum sativum: 7.5 [Russell 1967]
Storage in Pisum sativum: -20°C or 4°C, 0.1 M phosphate buffer, homogenate loses 2/3 of its activity in 24 h [Russell 1967]

Protein in Sorghum sp.: Sorghum-Sudangrass hybrid [Potts 1974]
Substrates and products in Sorghum sp.: trans-cinnamate + [reduced NADPH-hemoprotein reductase] + O2 -> 4-hydroxycinnamate + [oxidized NADPH-hemoprotein reductase] + H2O [Potts 1974]
Cofactors in Sorghum sp.: cytochrome P450 (required) [Potts 1974]
Inhibitors (-) in Sorghum sp.: 1,4-Naphthoquinone [Potts 1974]; benzoquinone [Potts 1974]; menadione [Potts 1974]
KM in Sorghum sp.: 0.0023 mM for trans-cinnamate [Potts 1974]; 0.021 mM for O2 [Potts 1974]
Localisation in Sorghum sp.: microsome [Potts 1974]
Source tissue in Sorghum sp.: seedling [Potts 1974]

Protein in Ammi majus: studied in [Hübner 2003]
Natural substrates and products in Ammi majus: trans-cinnamate + [reduced NADPH-hemoprotein reductase] + O2 -> 4-hydroxycinnamate + [oxidized NADPH-hemoprotein reductase] + H2O (first step in the formation of coumarin derivatives) [Hübner 2003]
Substrates and products in Ammi majus: trans-cinnamate + [reduced NADPH-hemoprotein reductase] + O2 -> 4-hydroxycinnamate + [oxidized NADPH-hemoprotein reductase] + H2O [Hübner 2003]
Inhibitors (-) in Ammi majus: 8-methoxypsoralen [Hübner 2003]; psoralen [Hübner 2003]
KM in Ammi majus: 0.0089 mM for trans-cinnamate [Hübner 2003]
Source tissue in Ammi majus: cell suspension culture [Hübner 2003]
pH optimum in Ammi majus: 6.5-7 [Hübner 2003]
Temperature optimum in Ammi majus: 25 °C [Hübner 2003]
Cloning in Ammi majus: expression in microsomes of yeast strain INVSc1 [Hübner 2003]

Protein in Salvia miltiorrhiza: A3FIN3 [Huang 2008]; studied in [Xiao 2009]
Natural substrates and products in Salvia miltiorrhiza: signaling components of defense/stress pathways, such as methyl jasmonate, abscisic acid, and ultraviolet-B radiation, up-regulate the SmC4H transcript levels over the control. Calcium chloride and hydrogen peroxide, have no significant effect on SmC4H expression [Huang 2008]
Expression in Salvia miltiorrhiza: up-regulated (after methyl jasmonate treatment) [Xiao 2009]
Source tissue in Salvia miltiorrhiza: leaf (expression of SmC4H in the root or stem is much higher than in the leaf) [Huang 2008]; root (expression of SmC4H in the root or stem is much higher than in the leaf) [Huang 2008]; stem (expression of SmC4H in the root or stem is much higher than in the leaf) [Huang 2008]; hairy root culture [Xiao 2009]
Names used in Salvia miltiorrhiza: SmC4H [Huang 2008]; cinnamic acid 4-hydroxylase [Xiao 2009]

Protein in Fragaria x ananassa: studied in [Cao 2010]
Substrates and products in Fragaria x ananassa: trans-cinnamic acid + [reduced NADPH-hemoprotein reductase] + O2 -> ? (assay at 37°C, pH 7.5, reaction stopped with HCl) [Cao 2010]
Activators (+) in Fragaria x ananassa: S-methyl 1,2,3-benzothiadiazole-7-carbothioate (treatment of fruits) [Cao 2010]
Specific activity in Fragaria x ananassa: 55 U/mg protein, value about, 1 unit is defined as the amount of enzyme causing an increase in absorption, without any treatment, storage at 1°C for 10 days [Cao 2010]; 70 U/mg protein, value about, 1 unit is defined as the amount of enzyme causing an increase in absorption, after treatment of fruits with benzo-thiadiaziole-7-carbothioic acid S-methyl ester, storage at 1°C for 10 days [Cao 2010]
pH optimum in Fragaria x ananassa: 7.5 (assay at) [Cao 2010]
Temperature optimum in Fragaria x ananassa: 37 °C (assay at) [Cao 2010]
Storage in Fragaria x ananassa: 1°C, during first 8 days decrease of enzyme activity, with prolonged stroage time increase of enzyme activity [Cao 2010]
Names used in Fragaria x ananassa: C4H [Cao 2010]; cinnamate-4-hydroxylase [Cao 2010]

Protein in Prunus persica: studied in [Dardick 2010]
Function in Prunus persica: metabolism the enzyme is involved in the phenylpropanoid pathway [Dardick 2010]; expression patterns of flavonoid pathway genes involved in lignification of peach fruits, overview [Dardick 2010]
Source tissue in Prunus persica: endocarp specific to [Dardick 2010]; fruit stone, spatial/temporal expression during fruit development, induction after day 43, overview [Dardick 2010]; lignifying tissue specific expression analysis, overview [Dardick 2010]; stem developing, low expression level [Dardick 2010]
Cloning in Prunus persica: quantitative PCR C4H expression analysis in stone fruits and other lignifying tissues, and analysis of involved transcription factors, expression analysis, overview [Dardick 2010]
Names used in Prunus persica: C4H [Dardick 2010]; cinnamate 4-hydroxylase [Dardick 2010]

Protein in Catharanthus roseus: studied in [Hotze 1995, Mahroug 2006]
Substrates and products in Catharanthus roseus: trans-cinnamate + [reduced NADPH-hemoprotein reductase] + O2 -> 4-hydroxycinnamate + [oxidized NADPH-hemoprotein reductase] + H2O [Hotze 1995]
Source tissue in Catharanthus roseus: epidermis [Mahroug 2006]; leaf [Mahroug 2006]; petal [Mahroug 2006]; xylem [Mahroug 2006]
Cloning in Catharanthus roseus: translational fusion with P450 reductase in Escherichia coli [Hotze 1995]
Names used in Catharanthus roseus: C4H [Mahroug 2006]; cinnamate 4-hydroxylase [Mahroug 2006]

Protein in Populus tremuloides: C4H2-2 (Q0Q5Z4), C4H2-1 (Q0Q5Z5), C4H1-2 (Q0Q5Z6), C4H1-1 (Q0Q5Z7) (C4H2-2 (Q0Q5Z4): isozyme C4H2-2; C4H2-1 (Q0Q5Z5): isozyme C4H2-1; C4H1-2 (Q0Q5Z6): isozyme C4H1-2; C4H1-1 (Q0Q5Z7): isozyme C4H1-1) [Lu 2006]
Substrates and products in Populus tremuloides: trans-cinnamate + [reduced NADPH-hemoprotein reductase] + O2 -> 4-hydroxycinnamate + [oxidized NADPH-hemoprotein reductase] + H2O [Lu 2006]
Source tissue in Populus tremuloides: epidermis [Lu 2006]; phloem [Lu 2006]; xylem [Lu 2006]
Cloning in Populus tremuloides: expressed in Saccharomyces strain INVSC2(CPR) [Lu 2006]
Names used in Populus tremuloides: C4H [Lu 2006]; cinnamate 4-hydroxylase [Lu 2006]

Protein in Ornithogalum saundersiae: studied in [Kong 2014]
Natural substrates and products in Ornithogalum saundersiae: trans-cinnamate + [reduced NADPH-hemoprotein reductase] + O2 -> 4-hydroxycinnamate + [oxidized NADPH-hemoprotein reductase] + H2O [Kong 2014]
Function in Ornithogalum saundersiae: metabolism (the enzyme plays a key role in the ability of phenylpropanoid metabolism to channel carbon to produce the 4-methoxybenzoyl group on the disaccharide moiety of OSW-1 (3beta,16beta,17alpha-trihydroxycholest-5-en-22-one 16-O-[O-[2-O-(4-methoxybenzoyl)-beta-D-xylopyranosyl]-(1->3)-2-O-acetyl-alpha-L-arabinopyranoside]). OSW-1 is about 10-100 times more cytotoxic than clinically applied anticanceragents such as mitomycin C, adriamycin, cisplatin, camptothecin, and paclitaxel, but has a low toxicity towards normal cells. This potency, in combination with a unique mechanism of action and selectivity toward malignant tumor cells, gives OSW-1 and its analogues great potential as anticancer agents) [Kong 2014]
Molecular weight in Ornithogalum saundersiae: 57800 Da (calculated from sequence) [Kong 2014]
pI in Ornithogalum saundersiae: 9.22 (calculated from sequence) [Kong 2014]
Cloning in Ornithogalum saundersiae: expression in Saccharomyces cerevisiae [Kong 2014]
Application in Ornithogalum saundersiae: pharmacology (trans-cinnamate 4-monooxygenase plays a key role in the ability of phenylpropanoid metabolism to channel carbon to produce the 4-methoxybenzoyl group on the disaccharide moiety of OSW-1 (3beta,16beta,17alpha-trihydroxycholest-5-en-22-one 16-O-[O-[2-O-(4-methoxybenzoyl)-beta-D-xylopyranosyl]-(1->3)-2-O-acetyl-alpha-L-arabinopyranoside]). OSW-1 is about 10-100 times more cytotoxic than clinically applied anticanceragents such as mitomycin C, adriamycin, cisplatin, camptothecin, and paclitaxel, but has a low toxicity towards normal cells. This potency, in combination with a unique mechanism of action and selectivity toward malignant tumor cells, gives OSW-1 and its analogues great potential as anticancer agents) [Kong 2014]
Names used in Ornithogalum saundersiae: OsaC4H [Kong 2014]

Protein in Vicia sativa: studied in [Salauen 1988]
Substrates and products in Vicia sativa: trans-cinnamate + [reduced NADPH-hemoprotein reductase] + O2 -> 4-hydroxycinnamate + [oxidized NADPH-hemoprotein reductase] + H2O [Salauen 1988]
Inhibitors (-) in Vicia sativa: 1-aminobenzotriazole [Salauen 1988]; 11-dodecynoic acid (slight) [Salauen 1988]; 3-(2,4-dichlorophenoxy)-1-propyne (mechanism-based inhibitor) [Salauen 1988]; 3-phenoxy-1-propyne (mechanism-based inhibitor) [Salauen 1988]
Localisation in Vicia sativa: microsome [Salauen 1988]

Protein in Ipomoea batatas: c4h (D2WL28) [Wang 2017]
Function in Ipomoea batatas: metabolism (primary enzyme in the phenylpropanoid pathway that is involved in the biosynthesis of numerous secondary metabolites. Significant positive correlation between the expression of IbC4H and phenolic acid content suggests that the enzyme might be integral to the regulation of phenolic biosynthesis in sweet potato) [Wang 2017]; physiological function (the enzyme has an important role in the phenylpropanoid pathway and supports the protective function of polyphenols in the improved scavenging of reactive oxygen species of plants under stress) [Wang 2017]
Expression in Ipomoea batatas: up-regulated (significantly upregulated in young leaves and roots and strongly induced when subjected to drought stress) [Wang 2017]
Molecular weight in Ipomoea batatas: 58150 Da (calculated from sequence) [Wang 2017]
Names used in Ipomoea batatas: cinnamate 4-hydroxylase [Wang 2017]; IbC4H [Wang 2017]

Protein in Nicotiana tabacum: studied in [Blee 2001]; transgenic plants expressing epitope-tagged version of the enzyme [Achnine 2004]
Natural substrates and products in Nicotiana tabacum: trans-cinnamate + [reduced NADPH-hemoprotein reductase] + O2 -> 4-hydroxycinnamate + [oxidized NADPH-hemoprotein reductase] + H2O (enzyme may function in lignification) [Blee 2001]; trans-cinnamate + [reduced NADPH-hemoprotein reductase] + O2 -> 4-hydroxycinnamate + [oxidized NADPH-hemoprotein reductase] + H2O (colocalization of L-phenylalanine ammonia-lyase and cinnamate 4-hydroxylase for metabolic channeling in phenylpropanoid biosynthesis) [Achnine 2004]
Substrates and products in Nicotiana tabacum: trans-cinnamate + [reduced NADPH-hemoprotein reductase] + O2 -> 4-hydroxycinnamate + [oxidized NADPH-hemoprotein reductase] + H2O [Blee 2001, Achnine 2004]
Localisation in Nicotiana tabacum: membrane (endomembrane-bound, colocalization with L-Phe ammonia lyase) [Achnine 2004]

Protein in Camptotheca acuminata: studied in [Kim 2005]
Substrates and products in Camptotheca acuminata: trans-cinnamate + [reduced NADPH-hemoprotein reductase] + O2 -> 4-hydroxycinnamate + [oxidized NADPH-hemoprotein reductase] + H2O [Kim 2005]
Cofactors in Camptotheca acuminata: cytochrome P450 [Kim 2005]
Source tissue in Camptotheca acuminata: leaf [Kim 2005]
Names used in Camptotheca acuminata: C4H [Kim 2005]; cinnamate-4-hydroxylase [Kim 2005]

Protein in Glycine max: studied in [Kochs 1992]
Substrates and products in Glycine max: trans-cinnamate + [reduced NADPH-hemoprotein reductase] + O2 -> 4-hydroxycinnamate + [oxidized NADPH-hemoprotein reductase] + H2O [Kochs 1992]
Cofactors in Glycine max: cytochrome P450 (activity is dependent on NADPH:cytochrome P-450 reductase) [Kochs 1992]
Subunits in Glycine max: x * 58000, SDS-PAGE [Kochs 1992]
Molecular weight in Glycine max: 58000 Da (x * 58000, SDS-PAGE) [Kochs 1992]

Protein in Vigna mungo: studied in [Suzuki 1978]
Substrates and products in Vigna mungo: trans-cinnamate + [reduced NADPH-hemoprotein reductase] + O2 -> 4-hydroxycinnamate + [oxidized NADPH-hemoprotein reductase] + H2O [Suzuki 1978]
Specific activity in Vigna mungo: simple and sensitive assay method, based on the migration of tritium during the enzyme-catalyzed hydroxylation [Suzuki 1978]
Localisation in Vigna mungo: microsome [Suzuki 1978]
Source tissue in Vigna mungo: hypocotyl (etiolated) [Suzuki 1978]

Protein in Medicago sativa: studied in [Blount 2000]
Natural substrates and products in Medicago sativa: trans-cinnamate + [reduced NADPH-hemoprotein reductase] + O2 -> 4-hydroxycinnamate + [oxidized NADPH-hemoprotein reductase] + H2O (second enzyme of the phenylpropanoid pathway) [Blount 2000]
Substrates and products in Medicago sativa: trans-cinnamate + [reduced NADPH-hemoprotein reductase] + O2 -> 4-hydroxycinnamate + [oxidized NADPH-hemoprotein reductase] + H2O [Blount 2000]
Localisation in Medicago sativa: microsome [Blount 2000]
Cloning in Medicago sativa: generation of transgenic tobacco lines with altered activity levels of cinnamic acid 4-hydroxylase by sense or antisense expression of an alfalafa cDNA [Blount 2000]

References:
[Russell 1967] Russell, D.W.; Conn, E.E. The cinnamic acid 4-hydroxylase of pea seedlings (1967), Arch. Biochem. Biophys., 122, 256-258.
[Potts 1974] Potts, J.R.M.; Weklych, R.; Conn, E.E. The 4-hydroxylation of cinnamic acid by sorghum microsomes and the requirement for cytochrome P-450 (1974), J. Biol. Chem., 249, 5019-5026.
[Bueche 1973] Bueche, T.; Sandermann, H. Lipid dependence of plant microsomal cinnamic acid 4-hydroxylase (1973), Arch. Biochem. Biophys., 158, 445-447.
[Nedelkina 1999] Nedelkina, S.; Jupe, S.C.; Blee, K.A.; Schalk, M.; Werck-Reichhart, D.; Bolwell, G.P. Novel characteristics and regulation of a divergent cinnamate 4-hydroxylase (CYP73A15) from French bean: engineering expression in yeast (1999), Plant Mol. Biol., 39, 1079-1090.
[Kochs 1992] Kochs, G.; Werck-Reichhart, D.; Grisebach, H. Further characterization of cytochrome P450 involved in phytoalexin synthesis in soybean: cytochrome P450 cinnamate 4-hydroxylase and 3,9-dihydroxypterocarpan 6a-hydroxylase (1992), Arch. Biochem. Biophys., 293, 187-194.
[Suzuki 1978] Suzuki, K. trans-Cinnamic acid 4-hydroxylase of Phaseolus mungo. A new assay method (1978), Anal. Biochem., 88, 468-474.
[Beneviste 1978] Beneviste, I.; Salaun, J.P.; Durst, F. Phytochrome-mediated regulation of a monooxygenase hydroxylating cinnamic acid in etiolated pea seedlings (1978), Phytochemistry, 17, 359-363.
[Pfaendler 1977] Pfaendler, R.; Scheel, D.; Sandermann, H.; Grisebach, H. Stereospecificity of plant microsomal cinnamic acid 4-hydroxylase (1977), Arch. Biochem. Biophys., 178, 315-316.
[Salauen 1988] Salauen, J.P.; Simon, A.; Durst, F.; Reich, N.O.; Ortiz de Montellano, P.R. Differential inactivation of plant lauric acid omega- and in-chain-hydroxylases by terminally unsaturated fatty acids (1988), Arch. Biochem. Biophys., 260, 540-545.
[Hotze 1995] Hotze, M.; Schroeder, G.; Schroeder, J. Cinnamate 4-hydroxylase from Catharanthus roseus, and a strategy for the functional expression of plant cytochrome P450 proteins as translational fusions with P450 reductase in Escherichia coli (1995), FEBS Lett., 374, 345-350.
[Blount 2000] Blount, J.W.; Korth, K.L.; Masoud, S.A.; Rasmussen, S.; Lamb, C.; Dixon, R.A. Altering expression of cinnamic acid 4-hydroxylase in transgenic plants provides evidence for a feedback loop at the entry point into the phenylpropanoid pathway (2000), Plant Physiol., 122, 107-116.
[Koopmann 1999] Koopmann, E.; Logemann, E.; Hahlrock, K. Regulation and functional expression of cinamate 4-hydroxylase from parsley (1999), Plant Physiol., 119, 49-55.
[Rodgers 1993] Rodgers, M.W.; Zimmerlin, A.; Werck-Reichhart, D.; Bolwell, G.P. Microsomally associated heme proteins from French bean: characterization of the cytochrome P450 cinnamate-4-hydroxylase and two peroxidases (1993), Arch. Biochem. Biophys., 304, 74-80.
[Blee 2001] Blee, K.; Choi, J.W.; O'Connell, A.P.; Jupe, S.C.; Schuch, W.; Lewis, N.G.; Bolwell, G.P. Antisense and sense expression of cDNA coding for CYP73A15, a class II cinnamate 4-hydroxylase, leads to a delayed and reduced production of lignin in tobacco (2001), Phytochemistry, 57, 1159-1166.
[Gravot 2004] Gravot, A.; Larbat, R.; Hehn, A.; Lievre, K.; Gontier, E.; Goergen, J.L.; Bourgaud, F. Cinnamic acid 4-hydroxylase mechanism-based inactivation by psoralen derivatives: cloning and characterization of a C4H from a psoralen producing plant-Ruta graveolens-exhibiting low sensitivity to psoralen inactivation (2004), Arch. Biochem. Biophys., 422, 71-80.
[Hübner 2003] Hübner, S.; Hehmann, M.; Schreiner, S.; Martens, S.; Lukacin, R.; Matern, U. Functional expression of cinnamate 4-hydroxylase from Ammi majus L (2003), Phytochemistry, 64, 445-452.
[Achnine 2004] Achnine, L.; Blancaflor, E.B.; Rasmussen, S.; Dixon, R.A. Colocalization of L-phenylalanine ammonia-lyase and cinnamate 4-hydroxylase for metabolic channeling in phenylpropanoid biosynthesis (2004), Plant Cell, 16, 3098-3109.
[Kim 2005] Kim, D.; Kim, Y.; Lee, S.; Lee, I. Effect of wounding and chemical treatments on expression of the gene encoding cinnamate-4-hydroxylase in Camptotheca acuminata leaves (2005), J. Plant Biol., 48, 298-303.
[Lu 2006] Lu, S.; Zhou, Y.; Li, L.; Chiang, V.L. Distinct roles of cinnamate 4-hydroxylase genes in Populus (2006), Plant Cell Physiol., 47, 905-914.
[Mahroug 2006] Mahroug, S.; Courdavault, V.; Thiersault, M.; St-Pierre, B.; Burlat, V. Epidermis is a pivotal site of at least four secondary metabolic pathways in Catharanthus roseus aerial organs (2006), Planta, 223, 1191-1200.
[Huang 2008] Huang, B.; Duan, Y.; Yi, B.; Sun, L.; Lu, B.; Yu, X.; Sun, H.; Zhang, H.; Chen, W. Characterization and expression profiling of cinnamate 4-hydroxylase gene from Salvia miltiorrhiza in rosmarinic acid biosynthesis pathway (2008), Russ. J. Plant Physiol., 55, 390-399.
[Xiao 2009] Xiao, Y.; Gao, S.; Di, P.; Chen, J.; Chen, W.; Zhang, L. Methyl jasmonate dramatically enhances the accumulation of phenolic acids in Salvia miltiorrhiza hairy root cultures (2009), Physiol. Plant., 137, 1-9.
[Cao 2010] Cao, S.; Hu, Z.; Zheng, Y.; Lu, B. Effect of BTH on anthocyanin content and activities of related enzymes in Strawberry after harvest (2010), J. Agric. Food Chem., 58, 5801-5805.
[Xu 2010] Xu, H.; Park, N.I.; Li, X.; Kim, Y.K.; Lee, S.Y.; Park, S.U. Molecular cloning and characterization of phenylalanine ammonia-lyase, cinnamate 4-hydroxylase and genes involved in flavone biosynthesis in Scutellaria baicalensis (2010), Biores. Technol., 101, 9715-9722.
[Dardick 2010] Dardick, C.D.; Callahan, A.M.; Chiozzotto, R.; Schaffer, R.J.; Piagnani, M.C.; Scorza, R. Stone formation in peach fruit exhibits spatial coordination of the lignin and flavonoid pathways and similarity to Arabidopsis dehiscence (2010), BMC Biol., 8, 13.
[Tuan 2010] Tuan, P.A.; Park, N.I.; Li, X.; Xu, H.; Kim, H.H.; Park, S.U. Molecular cloning and characterization of phenylalanine ammonia-lyase and cinnamate 4-hydroxylase in the phenylpropanoid biosynthesis pathway in garlic (Allium sativum) (2010), J. Agric. Food Chem., 58, 10911-10917.
[Park 2010] Park, J.H.; Park, N.I.; Xu, H.; Park, S.U. Cloning and characterization of phenylalanine ammonia-lyase and cinnamate 4-hydroxylase and pyranocoumarin biosynthesis in Angelica gigas (2010), J. Nat. Prod., 73, 1394-1397.
[Park 2012] Park, N.I.; Park, J.H.; Park, S.U. Overexpression of cinnamate 4-hydroxylase gene enhances biosynthesis of decursinol angelate in Angelica gigas hairy roots (2012), Mol. Biotechnol., 50, 114-120.
[Wang 2017] Wang, A.; Zhu, M.; Luo, Y.; Liu, Y.; Li, R.; Kou, M.; Wang, X.; Zhang, Y.; Meng, X.; Zheng, Y.; Ma, D. A sweet potato cinnamate 4-hydroxylase gene, IbC4H, increases phenolics content and enhances drought tolerance in tobacco (2017), Acta Physiol. Plant., 39, 276.
[Kong 2014] Kong, J.Q.; Lu, D.; Wang, Z.B. Molecular cloning and yeast expression of cinnamate 4-hydroxylase from Ornithogalum saundersiae baker (2014), Molecules, 19, 1608-1621 .
[Park 2015] Park, N.; Xu, H.; Arasu, M.; Al-Dhabi, N.; Park, S. Subcellular localization studies of three phenylalanine ammonia-lyases and cinnamate 4-hydroxylase from Scutellaria Baicalensis using GFP fusion proteins (2015), OnLine J. Biol. Sci., 15, 70-73 .
[Liu 2017] Liu, X.Y.; Yu, H.N.; Gao, S.; Wu, Y.F.; Cheng, A.X.; Lou, H.X. The isolation and functional characterization of three liverwort genes encoding cinnamate 4-hydroxylase (2017), Plant Physiol. Biochem., 117, 42-50 .
[Li 2018] Li, W.; Yang, Y.; Qiao, C.; Zhang, G.; Luo, Y. Functional characterization of phenylalanine ammonia-lyase- and cinnamate 4-hydroxylase-encoding genes from Lycoris radiata, a galanthamine-producing plant (2018), Int. J. Biol. Macromol., 117, 1264-1279 .